A KEGG ortholog group

Functional classification:
KEGG Orthology (KO) > Brite Hierarchies > Protein families: signaling and cellular processes > Secretion system
Secretion system > Type II secretion system > Tight adherence (Tad) export apparatus

Name of this ortholog: tight adherence protein F
KEGG ortholog K12514
Symbol: tadF

Cross-references:
TC: 3.A.7.15

References:
Nika JR et al. Haemophilus ducreyi requires the flp gene cluster for microcolony formation in vitro. Infect Immun 70:2965-75 (2002) doi:10.1128/IAI.70.6.2965-2975.2002
